MNXR111982: S-adenosyl-L-methionine:norbelladine O-methyltransferase

Reaction: S-adenosyl-L-homocysteine (MNXM1102167) + H(+) (MNXM1) + 4'-O-methylnorbelladine (MNXM4996) = S-adenosyl-L-methionine (MNXM1363767) + norbelladine (MNXM7595)
Mass and charge balanced.
Compounds:
- S-adenosyl-L-homocysteine (MNXM1102167; chebi:57856), C14H20N6O5S, charge 0, SMILES NC1=NC=NC2=C1N=CN2[C@@H]1O[C@H](CSCC[C@H]([NH3+])C(=O)[O-])[C@@H](O)[C@H]1O
- H(+) (MNXM1; mnx:PROTON), H, charge 1, SMILES [H+]
- 4'-O-methylnorbelladine (MNXM4996; chebi:133993), C16H20NO3, charge 1, SMILES COC1=C(O)C=C(C[NH2+]CCC2=CC=C(O)C=C2)C=C1
- S-adenosyl-L-methionine (MNXM1363767; chebi:59789), C15H23N6O5S, charge 1, SMILES C[S+](CC[C@H]([NH3+])C(=O)[O-])C[C@H]1O[C@@H](N2C=NC3=C2N=CN=C3N)[C@H](O)[C@@H]1O
- norbelladine (MNXM7595; chebi:134001), C15H18NO3, charge 1, SMILES OC1=CC=C(CC[NH2+]CC2=CC(O)=C(O)C=C2)C=C1
EC numbers: 2.1.1.336 (norbelladine O-methyltransferase)

The same reaction in each source database:
- KEGG R08437 (S-adenosyl-L-methionine:norbelladine O-methyltransferase): Norbelladine + S-Adenosyl-L-methionine <=> 4'-O-Methylnorbelladine + S-Adenosyl-L-homocysteine
- MetaCyc RXN-18122: S-adenosyl-L-methionine + norbelladine => 4'-O-methylnorbelladine + S-adenosyl-L-homocysteine + H+
- Rhea 51268: norbelladine + S-adenosyl-L-methionine = 4'-O-methylnorbelladine + S-adenosyl-L-homocysteine + H(+)
- ModelSEED rxn43486: S-Adenosyl-L-methionine + Norbelladine = S-Adenosyl-homocysteine + H+ + 4'-O-Methylnorbelladine
